OA inhibition by BDMC
Bisdemethoxycurcumin, a curcumin, protects chondrocytes, and reduces cartilage inflammation via the NRF2/HO‐1/NLRP3 pathway. Gang Jin, et al. Immun Inflamm Dis. 2024 Feb;12(2). PMC10898200, F4

Schematic representation of OA inhibition by BDMC. BDMC inhibits the pyroptosis pathway by activating the Nrf2/HO‐1 signaling pathway, which exerts an effect on the degradation of cartilage ECM. BDMC, Bisdemethoxycurcumin; ECM, extracellular matrix; OA, osteoarthritis

Automatic matches of the figure's words to Homo sapiens gene names (unchecked): GABPA, NFE2L2, NLRP3, HMOX1, GSDMD, CASP1, CASP2, CASP4, CASP5, CASP6, CASP8, CASP9, CASP10, CASP12, CASP14, CASP3, CASP7, IL1A, IL1B
